# Hadh, hydroxyacyl-CoA dehydrogenase (Rattus norvegicus)

Lipid-related gene in the LIPID MAPS Proteome Database (LMP012847). Gene ID 113965. UniProt Q9WVK7.

Synonyms: Hadhsc;
Map Location: 2q43
EC Number: 1.1.1.35
Summary: catalyzes the dehydrogenation of 3-hydroxyacyl-CoAs to their corresponding 3-ketoacyl-CoAs [RGD, Feb 2006]
Catalytic Activity: (S)-3-hydroxyacyl-CoA + NAD(+) = 3-oxoacyl-CoA + NADH.
Function: Plays an essential role in the mitochondrial beta- oxidation of short chain fatty acids. Exerts it highest activity toward 3-hydroxybutyryl-CoA.
Pathway: Lipid metabolism; fatty acid beta-oxidation.
Ptm: Succinylation at Lys-81, adjacent to a coenzyme A binding site. Desuccinylated by SIRT5 (By similarity)
Similarity: Belongs to the 3-hydroxyacyl-CoA dehydrogenase family
Subcellular Location: Mitochondrion matrix.
Subunit: Homodimer
KEGG pathways: beta-Oxidation; Butanoate metabolism; Fatty acid biosynthesis, elongation, mitochondria; Fatty acid degradation; Fatty acid elongation; Fatty acid metabolism; Lysine degradation; Lysine degradation, lysine => saccharopine => acetoacetyl-CoA; Metabolic pathways; Tryptophan metabolism; Valine, leucine and isoleucine degradation
Reactome pathways: Beta oxidation of butanoyl-CoA to acetyl-CoA; Beta oxidation of decanoyl-CoA to octanoyl-CoA-CoA; Beta oxidation of hexanoyl-CoA to butanoyl-CoA; Beta oxidation of lauroyl-CoA to decanoyl-CoA-CoA; Beta oxidation of octanoyl-CoA to hexanoyl-CoA; Fatty acid, triacylglycerol, and ketone body metabolism; Metabolism; Metabolism of lipids and lipoproteins; Mitochondrial Fatty Acid Beta-Oxidation; mitochondrial fatty acid beta-oxidation of saturated fatty acids
GO function: 3-hydroxyacyl-CoA dehydrogenase activity (IMP); NAD+ binding (IEA)
GO process: fatty acid beta-oxidation (IMP); negative regulation of insulin secretion (IMP); response to activity (IDA); response to drug (IDA); response to hormone (IEP); response to insulin (IEP)
GO component: mitochondrial inner membrane (IEA); nucleus (IEA)
Domains: 3-hydroxyacyl-CoA dehydrogenase; 3-hydroxyacyl-CoA dehydrogenase, C-terminal; 3-hydroxyacyl-CoA dehydrogenase, NAD binding; 3-hydroxyacyl-CoA dehydrogenase, conserved site; 6-phosphogluconate dehydrogenase, C-terminal-like; Dehydrogenase, multihelical; NAD(P)-binding domain